longikaurin A
Homo sapiens, Comparative Toxicogenomics Database, MeSH C581034

Longikaurin A results in increased expression of protein modified form:
- CASP3, CASP9, H2AX, PARP1 (PMID 28801140)

Longikaurin A results in decreased expression of protein:
- BCL2, CCNB1, CDK1 (PMID 28801140)

Longikaurin A results in increased expression of protein:
- BAX, CYCS (PMID 28801140)

Longikaurin A results in increased phosphorylation of protein:
- MAPK8, MAPK9 (PMID 28801140)

Interactions in context:
- Acetylcysteine inhibits the reaction [longikaurin A results in increased phosphorylation of MAPK8 protein] (PMID 28801140)
- Acetylcysteine inhibits the reaction [longikaurin A results in increased phosphorylation of MAPK9 protein] (PMID 28801140)

Effects on cell and tissue processes:
- longikaurin A results in increased negative regulation of cell population proliferation, in Esophagus, Epithelial Cells, Cell Line, Tumor (PMID 28801140)
- longikaurin A results in increased negative regulation of cell population proliferation, in HEK293 Cells (PMID 28801140)
- longikaurin A results in increased negative regulation of G2/M transition of mitotic cell cycle, in Esophagus, Epithelial Cells, Cell Line, Tumor (PMID 28801140)
- 4-(4-fluorophenyl)-2-(4-hydroxyphenyl)-5-(4-pyridyl)imidazole inhibits the reaction [longikaurin A results in increased positive regulation of apoptotic process], in Esophagus, Epithelial Cells, Cell Line, Tumor (PMID 28801140)
- Acetylcysteine inhibits the reaction [longikaurin A results in increased positive regulation of apoptotic process], in Esophagus, Epithelial Cells, Cell Line, Tumor (PMID 28801140)
- benzyloxycarbonyl-valyl-alanyl-aspartyl-fluoromethane inhibits the reaction [longikaurin A results in increased positive regulation of apoptotic process], in Esophagus, Epithelial Cells, Cell Line, Tumor (PMID 28801140)
- longikaurin A results in increased positive regulation of apoptotic process, in Esophagus, Epithelial Cells, Cell Line, Tumor (PMID 28801140)
- pyrazolanthrone inhibits the reaction [longikaurin A results in increased positive regulation of apoptotic process], in Esophagus, Epithelial Cells, Cell Line, Tumor (PMID 28801140)
- Acetylcysteine inhibits the reaction [longikaurin A results in increased positive regulation of p38MAPK cascade], in Esophagus, Epithelial Cells, Cell Line, Tumor (PMID 28801140)
- longikaurin A results in increased positive regulation of p38MAPK cascade, in Esophagus, Epithelial Cells, Cell Line, Tumor (PMID 28801140)
- longikaurin A results in increased positive regulation of reactive oxygen species biosynthetic process, in Esophagus, Epithelial Cells, Cell Line, Tumor (PMID 28801140)
